Organism: Pseudomonas aeruginosa PAO1
Source: PAMDB

## Proteins
3-oxoacyl-[acyl-carrier-protein] synthase 2 (fabF, PA2965); beta-ketoacyl reductase (rhlG, PA3387); probable short-chain dehydrogenase (PA4089); probable short-chain dehydrogenase (PA0182); 3-oxoacyl-[acyl-carrier-protein] reductase (fabG, PA2967); probable short-chain dehydrogenase (PA4389); probable short-chain dehydrogenase (PA4786)

## Metabolites
NADH; NAD+; NADP+; NADPH; CO2; H2O; cis-vaccenate; H+

Pathway: cis -vaccenate biosynthesis (PWY-5973)